MNXR155915: DM gdca3s(c)

Reaction: Glycodeoxycholic acid 3-sulfate [side 1] = Glycodeoxycholic acid 3-sulfate [side 2]
Mass and charge balanced. Transport between compartments.

The same reaction in each source database:
- BiGG DM_gdca3s_c (DM gdca3s(c)): Glycodeoxycholic acid 3-sulfate [model boundary] = Glycodeoxycholic acid 3-sulfate [cytosol]
- BiGG EX_gdca3s_e (EX gdca3s(e)): Glycodeoxycholic acid 3-sulfate [model boundary] = Glycodeoxycholic acid 3-sulfate [extracellular]
